DHX9-NLRP9-PYCARD complex
Homo sapiens, CORUM

It was proposed that CASP1 is also part of the protein complex but not experimentally shown.

Functions: inflammatory response; positive regulation of interleukin-18 production; innate immune response; defense response to virus; pyroptotic inflammatory response
Disease: Rotavirus, a leading cause of severe gastroenteritis and diarrhoea in young children. Conditional depletion of Nlrp9b or other inflammasome components in the intestine in vivo resulted in enhanced susceptibility of mice to rotavirus replication.
Cell line: HEK293 cells
Purification: anti tag coimmunoprecipitation
Reference: PMID 28636595

Subunits (3):
- DHX9 (DExH-box helicase 9): ATP-dependent RNA helicase A
- NLRP9 (NLR family pyrin domain containing 9): NACHT, LRR and PYD domains-containing protein 9
- PYCARD (PYD and CARD domain containing): Apoptosis-associated speck-like protein containing a CARD
